Peptidoglycan biosynthesis in Mycolicibacterium vanbaalenii (strain DSM 7251 / JCM 13017 / BCRC 16820 / KCTC 9966 / NRRL B-24157 / PYR-1) (Mycobacterium vanbaalenii)

Class: Cell wall biogenesis

Member: D-alanine--D-alanine ligase, gene ddl (Mvan_2143), UniProt A1T708, EC 6.3.2.4
  2 D-alanine + ATP = D-alanyl-D-alanine + ADP + phosphate + H(+) [RHEA:11224]
  Cofactors: Mg(2+), Mn(2+)
  Location: Cytoplasm
  Function: Cell wall formation.
  Evidence for the pathway: by sequence model
Member: Phospho-N-acetylmuramoyl-pentapeptide-transferase, gene mraY (Mvan_3526), UniProt A1TAX1, EC 2.7.8.13
  UDP-N-acetyl-alpha-D-muramoyl-L-alanyl-gamma-D-glutamyl-meso-2,6-diaminopimeloyl-D-alanyl-D-alanine + di-trans,octa-cis-undecaprenyl phosphate = di-trans,octa-cis-undecaprenyl diphospho-N-acetyl-alpha-D-muramoyl-L-alanyl-D-glutamyl-meso-2,6-diaminopimeloyl-D-alanyl-D-alanine + UMP [RHEA:28386]
  Cofactors: Mg(2+)
  Location: Cell membrane; Multi-pass membrane protein
  Function: Catalyzes the initial step of the lipid cycle reactions in the biosynthesis of the cell wall peptidoglycan: transfers peptidoglycan precursor phospho-MurNAc-pentapeptide from UDP-MurNAc-pentapeptide onto the lipid carrier undecaprenyl phosphate, yielding undecaprenyl-pyrophosphoryl-MurNAc-pentapeptide, known as lipid I.
  Evidence for the pathway: by sequence model
Member: UDP-N-acetylmuramate--L-alanine ligase, gene murC (Mvan_3522), UniProt A1TAW7, EC 6.3.2.8
  UDP-N-acetyl-alpha-D-muramate + L-alanine + ATP = UDP-N-acetyl-alpha-D-muramoyl-L-alanine + ADP + phosphate + H(+) [RHEA:23372]
  Location: Cytoplasm
  Function: Cell wall formation.
  Evidence for the pathway: by sequence model
Member: UDP-N-acetylmuramoylalanine--D-glutamate ligase, gene murD (Mvan_3525), UniProt A1TAX0, EC 6.3.2.9
  UDP-N-acetyl-alpha-D-muramoyl-L-alanine + D-glutamate + ATP = UDP-N-acetyl-alpha-D-muramoyl-L-alanyl-D-glutamate + ADP + phosphate + H(+) [RHEA:16429]
  Location: Cytoplasm
  Evidence for the pathway: by sequence model
Member: UDP-N-acetylglucosamine--N-acetylmuramyl-(pentapeptide) pyrophosphoryl-undecaprenol N-acetylglucosamine transferase, gene murG (Mvan_3523), UniProt A1TAW8, EC 2.4.1.227
  di-trans,octa-cis-undecaprenyl diphospho-N-acetyl-alpha-D-muramoyl-L-alanyl-D-glutamyl-meso-2,6-diaminopimeloyl-D-alanyl-D-alanine + UDP-N-acetyl-alpha-D-glucosamine = di-trans,octa-cis-undecaprenyl diphospho-[N-acetyl-alpha-D-glucosaminyl-(1->4)]-N-acetyl-alpha-D-muramoyl-L-alanyl-D-glutamyl-meso-2,6-diaminopimeloyl-D-alanyl-D-alanine + UDP + H(+) [RHEA:31227]
  Location: Cell membrane; Peripheral membrane protein; Cytoplasmic side
  Function: Cell wall formation. Catalyzes the transfer of a GlcNAc subunit on undecaprenyl-pyrophosphoryl-MurNAc-pentapeptide (lipid intermediate I) to form undecaprenyl-pyrophosphoryl-MurNAc-(pentapeptide)GlcNAc (lipid intermediate II).
  Evidence for the pathway: by sequence model
